4,4'-dimethylbiphenyl
Homo sapiens, Comparative Toxicogenomics Database, MeSH C106616

Interactions in context:
- CYP2A6 protein results in increased oxidation of 4,4'-dimethylbiphenyl (PMID 17156750)
- CYP2E1 protein results in increased oxidation of 4,4'-dimethylbiphenyl (PMID 17156750)
